Organism: Escherichia coli K-12 MG1655
Source: CoryneRegNet 7

Activated targets (6):
- dtpA (b1634), dipeptide/tripeptide:H(+) symporter DtpA: site GTAACAGATTATTACAAAGG, experimental (RegulonDB)
Operon starting at b1040
  - csgD (b1040), DNA-binding transcriptional dual regulator CsgD: site AACATGTAACTAAATGTAAC, experimental (RegulonDB)
  - csgF (b1038), curli assembly component CsgF: experimental (RegulonDB)
  - csgE (b1039), curli assembly component CsgE: experimental (RegulonDB)
  - csgG (b1037), curli secretion channel: experimental (RegulonDB)
- ompC (b2215), outer membrane porin C: site AAAAGTTTTAGTATCATATT and AGCGATAAATGAAACATCTT and TTTACATTTTGAAACATCTA, experimental (RegulonDB)

Repressed targets (11):
- bolA (b0435), DNA-binding transcriptional dual regulator BolA: site CTAAATATTTGTTGTTAAGC, experimental (RegulonDB)
Operon starting at b1024
  - pgaD (b1021), poly-N-acetyl-D-glucosamine synthase subunit PgaD: experimental (RegulonDB)
  - pgaA (b1024), partially deacetylated poly-beta-1,6-N-acetyl-D-glucosamine export outer membrane porin: site AAAATAATTAAATCAGTAAA, experimental (RegulonDB)
  - pgaB (b1023), poly-beta-1,6-N-acetyl-D-glucosamine N-deacetylase and beta-1,6 glycoside hydrolase: experimental (RegulonDB)
  - pgaC (b1022), poly-N-acetyl-D-glucosamine synthase subunit PgaC: experimental (RegulonDB)
Operon starting at b1481
  - sra (b1480), ribosome-associated protein Sra: experimental (RegulonDB)
- nmpC (b0553), pseudo: site AAGATGTAAGTTTTGGTTTC, experimental (RegulonDB)
Operon starting at b4410
  - ecnB (b4411), bacteriolytic entericidin B lipoprotein: site GCAAACATAAATAACATTAC, experimental (RegulonDB)
Operon starting at b1892
  - flhD (b1892), DNA-binding transcriptional dual regulator FlhD: site TACACTTATCTAAGATTTTT and TTTATGTTCAGATAATGCCC, experimental (RegulonDB)
  - flhC (b1891), DNA-binding transcriptional dual regulator FlhC: experimental (RegulonDB)
- fadL (b2344), long-chain fatty acid outer membrane channel/bacteriophage T2 receptor: site CGAAATCACACTTAAAAATG and TTAGATCATATTTGAAAAAA and GTAACATAGTTTGTATAAAA and GAAAACCCTGTTTACAAAGT, experimental (RegulonDB)

Targets with both effects (1):
- ompF (b0929), outer membrane porin F: site AATATGTAACCAAAAGTAAA, experimental (RegulonDB); site GCAATGTAATATTCCGTAAC, experimental (RegulonDB); site AAAGTGCTACAAAGATAAAG and ATTTGGTTTCAAAAAGAAAA, experimental (RegulonDB)

Regulon: ompR regulon
Regulator gene: b3405, DNA-binding transcriptional dual regulator OmpR
